Characterised fungal biosynthetic genes: panepoxydone (FunBGCs)

Organism: Panus rudis CGMCC 5.34

Genes, in cluster order
- panF (WJQ78192.1; 503 aa, +): major facilitator superfamily transporter PanF

References: PMID 37852936